MNXR155759: Galactolipid acylhydrolase (DGDG)(18:1(9Z)/16:2(9Z,12Z))

Reaction: Digalactosyl-diacylglycerol(18:1(9Z)/16:2(9Z,12Z)) (MNXM1092841) + 2 H2O (WATER) = 3-(6-O-alpha-D-galactosyl-beta-D-Galactosyl)-sn-glycerol (MNXM1092851) + (9Z,12Z)-hexadecadienoate (MNXM1093129) + (9Z)-octadecenoate (MNXM1364393)
Not balanced or not checked.

The same reaction in each source database:
- BiGG DGDGH_OLE_HDDE_h (Galactolipid acylhydrolase (DGDG)(18:1(9Z)/16:2(9Z,12Z))): 2 H+ + Octadecenoate (n-C18:1) + (9Z,12Z)-hexadecadienoate + 3-(6-O-alpha-D-galactosyl-beta-D-Galactosyl)-sn-glycerol = 2 H2O H2O + Digalactosyl-diacylglycerol(18:1(9Z)/16:2(9Z,12Z))
